PWR1 (SGD:S000132614)
Organism: Saccharomyces cerevisiae S288C
Type: Gene Ontology causal activity model

Annotated activities:
- PWR1 has no recorded molecular function [GO_REF:0000015]
- PWR1 acts in regulation of transcription by RNA polymerase II [PMID 19805129]
Other statements:
- PWR1 (located in nucleus) [PMID 19805129]